ABCC1
Organism: Homo sapiens
Protein name: ATP-binding cassette sub-family C member 1

Ligands in cell-cell communication lists:
Glyburide: listed by MetaLinksDB; metabolite inhibition; score 957
Indomethacin: listed by MetaLinksDB; metabolite inhibition; score 838; metabolite activation
Norizalpinin: listed by MetaLinksDB; metabolite inhibition; score 700
Probenecid: listed by MetaLinksDB; metabolite inhibition; score 772